Organism: Homo sapiens

Receptors in cell-cell communication lists:
- GRIA1 (Glutamate receptor 1): listed by OmniPath ligrecextra; PMID 24155668, 14612154
- GRIA2 (Glutamate receptor 2): listed by OmniPath ligrecextra; PMID 24155668, 14612154
- GRIA3 (Glutamate receptor 3): listed by OmniPath ligrecextra; PMID 24155668, 14612154
- GRIA4 (Glutamate receptor 4): listed by OmniPath ligrecextra; PMID 24155668, 14612154
- GRIK1 (Glutamate receptor ionotropic, kainate 1): listed by OmniPath ligrecextra; PMID 24155668, 14612154
- GRIK1+GRIK4: listed by OmniPath ligrecextra; PMID 31776169, 32594024, 24155668
- GRIK1+GRIK5: listed by OmniPath ligrecextra; PMID 31776169, 32594024, 24155668
- GRIK2 (Glutamate receptor ionotropic, kainate 2): listed by OmniPath ligrecextra; PMID 24155668, 14612154
- GRIK2+GRIK4: listed by OmniPath ligrecextra; PMID 31776169, 32594024, 24155668
- GRIK2+GRIK5: listed by OmniPath ligrecextra; PMID 31776169, 32594024, 24155668
- GRIK3 (Glutamate receptor ionotropic, kainate 3): listed by OmniPath ligrecextra; PMID 24155668, 14612154
- GRIK3+GRIK4: listed by OmniPath ligrecextra; PMID 31776169, 32594024, 24155668
- GRIK3+GRIK5: listed by OmniPath ligrecextra; PMID 31776169, 32594024, 24155668
- GRIN1+GRIN2A: listed by OmniPath ligrecextra; PMID 31776169, 32594024, 24155668
- GRIN1+GRIN2B: listed by OmniPath ligrecextra; PMID 31776169, 32594024, 24155668
- GRIN1+GRIN2C: listed by OmniPath ligrecextra; PMID 31776169, 32594024, 24155668
- GRIN1+GRIN2D: listed by OmniPath ligrecextra; PMID 31776169, 32594024, 24155668
- GRM1 (Metabotropic glutamate receptor 1): listed by OmniPath ligrecextra; PMID 24155668, 14612154
- GRM2 (Metabotropic glutamate receptor 2): listed by OmniPath ligrecextra; PMID 24155668, 14612154
- GRM3 (Metabotropic glutamate receptor 3): listed by OmniPath ligrecextra; PMID 24155668, 14612154
- GRM4 (Metabotropic glutamate receptor 4): listed by OmniPath ligrecextra; PMID 24155668, 14612154
- GRM5 (Metabotropic glutamate receptor 5): listed by OmniPath ligrecextra; PMID 24155668, 14612154
- GRM6 (Metabotropic glutamate receptor 6): listed by OmniPath ligrecextra; PMID 24155668, 14612154
- GRM7 (Metabotropic glutamate receptor 7): listed by OmniPath ligrecextra; PMID 24155668, 14612154
- GRM8 (Metabotropic glutamate receptor 8): listed by OmniPath ligrecextra; PMID 24155668, 14612154

Ligand: GLS2+SLC1A6